Organism: Homo sapiens
Source: CellChatDB v2

Ligand -> receptor pairs (+ joins subunits):
- TPH1+SLC18A1 -> HTR3A+HTR3B+HTR3C+HTR3D+HTR3E (non-protein signaling; PMID 23328530)
- TPH1+SLC18A2 -> HTR3A+HTR3B+HTR3C+HTR3D+HTR3E (non-protein signaling; PMID 23328530)
- TPH1+SLC6A4 -> HTR3A+HTR3B+HTR3C+HTR3D+HTR3E (non-protein signaling; PMID 23328530)
- TPH2+SLC18A1 -> HTR3A+HTR3B+HTR3C+HTR3D+HTR3E (non-protein signaling; PMID 23328530)
- TPH2+SLC18A2 -> HTR3A+HTR3B+HTR3C+HTR3D+HTR3E (non-protein signaling; PMID 23328530)
- TPH2+SLC6A4 -> HTR3A+HTR3B+HTR3C+HTR3D+HTR3E (non-protein signaling; PMID 23328530)
- TPH1+SLC18A1 -> HTR1A (non-protein signaling; PMID 23328530)
- TPH1+SLC18A2 -> HTR1A (non-protein signaling; PMID 23328530)
- TPH1+SLC6A4 -> HTR1A (non-protein signaling; PMID 23328530)
- TPH2+SLC18A1 -> HTR1A (non-protein signaling; PMID 23328530)
- TPH2+SLC18A2 -> HTR1A (non-protein signaling; PMID 23328530)
- TPH2+SLC6A4 -> HTR1A (non-protein signaling; PMID 23328530)
- TPH1+SLC18A1 -> HTR1B (non-protein signaling; PMID 23328530)
- TPH1+SLC18A2 -> HTR1B (non-protein signaling; PMID 23328530)
- TPH1+SLC6A4 -> HTR1B (non-protein signaling; PMID 23328530)
- TPH2+SLC18A1 -> HTR1B (non-protein signaling; PMID 23328530)
- TPH2+SLC18A2 -> HTR1B (non-protein signaling; PMID 23328530)
- TPH2+SLC6A4 -> HTR1B (non-protein signaling; PMID 23328530)
- TPH1+SLC18A1 -> HTR1D (non-protein signaling; PMID 23328530)
- TPH1+SLC18A2 -> HTR1D (non-protein signaling; PMID 23328530)
- TPH1+SLC6A4 -> HTR1D (non-protein signaling; PMID 23328530)
- TPH2+SLC18A1 -> HTR1D (non-protein signaling; PMID 23328530)
- TPH2+SLC18A2 -> HTR1D (non-protein signaling; PMID 23328530)
- TPH2+SLC6A4 -> HTR1D (non-protein signaling; PMID 23328530)
- TPH1+SLC18A1 -> HTR1E (non-protein signaling; PMID 23328530)
- TPH1+SLC18A2 -> HTR1E (non-protein signaling; PMID 23328530)
- TPH1+SLC6A4 -> HTR1E (non-protein signaling; PMID 23328530)
- TPH2+SLC18A1 -> HTR1E (non-protein signaling; PMID 23328530)
- TPH2+SLC18A2 -> HTR1E (non-protein signaling; PMID 23328530)
- TPH2+SLC6A4 -> HTR1E (non-protein signaling; PMID 23328530)
- TPH1+SLC18A1 -> HTR1F (non-protein signaling; PMID 23328530)
- TPH1+SLC18A2 -> HTR1F (non-protein signaling; PMID 23328530)
- TPH1+SLC6A4 -> HTR1F (non-protein signaling; PMID 23328530)
- TPH2+SLC18A1 -> HTR1F (non-protein signaling; PMID 23328530)
- TPH2+SLC18A2 -> HTR1F (non-protein signaling; PMID 23328530)
- TPH2+SLC6A4 -> HTR1F (non-protein signaling; PMID 23328530)
- TPH1+SLC18A1 -> HTR2A (non-protein signaling; PMID 23328530)
- TPH1+SLC18A2 -> HTR2A (non-protein signaling; PMID 23328530)
- TPH1+SLC6A4 -> HTR2A (non-protein signaling; PMID 23328530)
- TPH2+SLC18A1 -> HTR2A (non-protein signaling; PMID 23328530)
- TPH2+SLC18A2 -> HTR2A (non-protein signaling; PMID 23328530)
- TPH2+SLC6A4 -> HTR2A (non-protein signaling; PMID 23328530)
- TPH1+SLC18A1 -> HTR2B (non-protein signaling; PMID 23328530)
- TPH1+SLC18A2 -> HTR2B (non-protein signaling; PMID 23328530)
- TPH1+SLC6A4 -> HTR2B (non-protein signaling; PMID 23328530)
- TPH2+SLC18A1 -> HTR2B (non-protein signaling; PMID 23328530)
- TPH2+SLC18A2 -> HTR2B (non-protein signaling; PMID 23328530)
- TPH2+SLC6A4 -> HTR2B (non-protein signaling; PMID 23328530)
- TPH1+SLC18A1 -> HTR2C (non-protein signaling; PMID 23328530)
- TPH1+SLC18A2 -> HTR2C (non-protein signaling; PMID 23328530)
- TPH1+SLC6A4 -> HTR2C (non-protein signaling; PMID 23328530)
- TPH2+SLC18A1 -> HTR2C (non-protein signaling; PMID 23328530)
- TPH2+SLC18A2 -> HTR2C (non-protein signaling; PMID 23328530)
- TPH2+SLC6A4 -> HTR2C (non-protein signaling; PMID 23328530)
- TPH1+SLC18A1 -> HTR4 (non-protein signaling; PMID 23328530)
- TPH1+SLC18A2 -> HTR4 (non-protein signaling; PMID 23328530)
- TPH1+SLC6A4 -> HTR4 (non-protein signaling; PMID 23328530)
- TPH2+SLC18A1 -> HTR4 (non-protein signaling; PMID 23328530)
- TPH2+SLC18A2 -> HTR4 (non-protein signaling; PMID 23328530)
- TPH2+SLC6A4 -> HTR4 (non-protein signaling; PMID 23328530)
- TPH1+SLC18A1 -> HTR5A (non-protein signaling; PMID 23328530)
- TPH1+SLC18A2 -> HTR5A (non-protein signaling; PMID 23328530)
- TPH1+SLC6A4 -> HTR5A (non-protein signaling; PMID 23328530)
- TPH2+SLC18A1 -> HTR5A (non-protein signaling; PMID 23328530)
- TPH2+SLC18A2 -> HTR5A (non-protein signaling; PMID 23328530)
- TPH2+SLC6A4 -> HTR5A (non-protein signaling; PMID 23328530)
- TPH1+SLC18A1 -> HTR6 (non-protein signaling; PMID 23328530)
- TPH1+SLC18A2 -> HTR6 (non-protein signaling; PMID 23328530)
- TPH1+SLC6A4 -> HTR6 (non-protein signaling; PMID 23328530)
- TPH2+SLC18A1 -> HTR6 (non-protein signaling; PMID 23328530)
- TPH2+SLC18A2 -> HTR6 (non-protein signaling; PMID 23328530)
- TPH2+SLC6A4 -> HTR6 (non-protein signaling; PMID 23328530)
- TPH1+SLC18A1 -> HTR7 (non-protein signaling; PMID 23328530)
- TPH1+SLC18A2 -> HTR7 (non-protein signaling; PMID 23328530)
- TPH1+SLC6A4 -> HTR7 (non-protein signaling; PMID 23328530)
- TPH2+SLC18A1 -> HTR7 (non-protein signaling; PMID 23328530)
- TPH2+SLC18A2 -> HTR7 (non-protein signaling; PMID 23328530)
- TPH2+SLC6A4 -> HTR7 (non-protein signaling; PMID 23328530)

Ligand-side genes: SLC18A1 (Chromaffin granule amine transporter); SLC18A2 (Synaptic vesicular amine transporter); SLC6A4 (Sodium-dependent serotonin transporter); TPH1 (Tryptophan 5-hydroxylase 1); TPH2 (Tryptophan 5-hydroxylase 2)
Receptor genes: HTR1A (5-hydroxytryptamine receptor 1A); HTR1B (5-hydroxytryptamine receptor 1B); HTR1D (5-hydroxytryptamine receptor 1D); HTR1E (5-hydroxytryptamine receptor 1E); HTR1F (5-hydroxytryptamine receptor 1F); HTR2A (5-hydroxytryptamine receptor 2A); HTR2B (5-hydroxytryptamine receptor 2B); HTR2C (5-hydroxytryptamine receptor 2C); HTR3A (5-hydroxytryptamine receptor 3A); HTR3B (5-hydroxytryptamine receptor 3B); HTR3C (5-hydroxytryptamine receptor 3C); HTR3D (5-hydroxytryptamine receptor 3D); HTR3E (5-hydroxytryptamine receptor 3E); HTR4 (5-hydroxytryptamine receptor 4); HTR5A (5-hydroxytryptamine receptor 5A); HTR6 (5-hydroxytryptamine receptor 6); HTR7 (5-hydroxytryptamine receptor 7)

Signalling family: 5-HT signalling